# PSG9 (pregnancy specific beta-1-glycoprotein 9)

Organism: Homo sapiens
Source: CollecTRI2
Regulator class: other regulator or complex
Content: signed links from curated resources and from text mining of abstracts (ExTRI2); counts in brackets are statements of an increase or a decrease

Activated targets (1):
- FOXP3 (forkhead box P3): GOA; PMID 27389696
